MNXR163635: fenbendazole,[reduced NADPH---hemoprotein reductase]:oxygen oxidoreductase (4'-hydroxylating)

Reaction: 4'-hydroxyfenbendazole + [Oxidized NADPH---hemoprotein reductase] + H2O = fenbendazole + [Reduced NADPH---hemoprotein reductase] + O2
Not balanced or not checked.
EC numbers: 1.14.14.75 (fenbendazole monooxygenase (4'-hydroxylating))

The same reaction in each source database:
- KEGG R12071 (fenbendazole,[reduced NADPH---hemoprotein reductase]:oxygen oxidoreductase (4'-hydroxylating)): Fenbendazole + [Reduced NADPH---hemoprotein reductase] + Oxygen <=> 4'-Hydroxyfenbendazole + [Oxidized NADPH---hemoprotein reductase] + H2O
